Data on one enzyme class from the literature (BRENDA) (part 2 of 2)
Reaction: ATP + 2'-deoxyadenosine = ADP + dAMP

Sandrini, M.P.B.; Soederbom, F.; Mikkelsen, N.E.; Piskur, J. Dictyostelium discoideum salvages purine deoxyribonucleosides by highly specific bacterial-like deoxyribonucleoside kinases (2007), J. Mol. Biol., 369, 653-664.
Organisms: Dictyostelium discoideum
Natural substrates and products: ATP + deoxyadenosine -> ADP + dAMP
Substrates and products: ATP + 2'-deoxyadenosine -> ADP + 2'-deoxyadenosine 5'-phosphate; ATP + 2'-fluoro-arabinosyl adenine -> ADP + 2'-fluoro-arabinosyl adenine monophosphate (i.e. fludarabine); ATP + fludarabine -> ADP + fludarabine monophosphate; ATP + thymidine -> ADP + thymidine 5'-phosphate; CTP + 2'-deoxyadenosine -> CDP + 2'-deoxyadenosine 5'-phosphate (CTP, 3% of the activity with ATP); GTP + 2'-deoxyadenosine -> GDP + 2'-deoxyadenosine 5'-phosphate (GTP, 14% of the activity with ATP); cannot efficiently phosphorylate any other native deoxyribonucleoside than deoxyadenosine; enzyme cannot effectively phopshorylate any other native deoxyribonucleodie besides 2'-deoxyadenosine; UTP + 2'-deoxyadenosine -> UDP + 2'-deoxyadenosine 5'-phosphate (UTP, 2% of the activity with ATP)
Cofactors: ATP
KM: 0.004 mM for thymidine; 0.0227 mM for 2'-deoxyadenosine; 0.0227 mM for deoxyadenosine; 0.146 mM for fludarabine; 0.146 mM for 2'-fluoro-arabinosyl adenine
kcat: 0.0081 s-1 for thymidine; 3.3 s-1 for fludarabine; 3.3 s-1 for 2'-fluoro-arabinosyl adenine; 3.7 s-1 for 2'-deoxyadenosine; 3.7 s-1 for deoxyadenosine; 8.1 s-1 for thymidine
Subunits: x * 28600, calculated
Molecular weight: 28600 Da (x * 28600, calculated)
Crystal structure: three-dimensional structural model based on crystal structure of Mycoplasma mycoides deoxyadenosine kinase
Cloning: expression in Escherichia coli

Katahira, R.; Ashihara, H. Profiles of purine biosynthesis, salvage and degradation in disks of potato (Solanum tuberosum L.) tubers (2006), Planta, 225, 115-126.
Organisms: Solanum tuberosum
Substrates and products: ATP + deoxyadenosine -> ADP + dAMP
Cofactors: ATP
Specific activity: 0.0000045 µmol/min/mg (in 30 mM HEPES-NaOH buffer (pH 7.6), 10 mM MgCl2, 1 mM DTT, 3.75 mM ATP and 0.055 mM deoxyadenosine)
Source tissue: tuber

Sandrini, M.P.; Shannon, O.; Clausen, A.R.; Bjoerck, L.; Piskur, J. Deoxyribonucleoside kinases activate nucleoside antibiotics in severely pathogenic bacteria (2007), Antimicrob. Agents Chemother., 51, 2726-2732.
Organisms: Staphylococcus aureus
Substrates and products: ATP + 2',2'-difluorodeoxycytidine -> ADP + 2',2'-difluorodeoxycytidine 5'-phosphate; ATP + 2'-deoxyadenosine -> ADP + 2'-deoxyadenosine 5'-phosphate; ATP + 2'-deoxycytidine -> ADP + 2'-deoxycytidine 5'-phosphate
KM: 0.0292 mM for 2'-deoxyadenosine (pH 8.0); 0.0344 mM for 2'-deoxycytidine (pH 8.0); 0.192 mM for 2',2'-difluorodesoxycytidine (pH 8.0)
kcat: 0.19 s-1 for 2',2'-difluorodeoxycytidine (pH 8.0); 0.56 s-1 for 2'-deoxycytidine (pH 8.0); 1.82 s-1 for 2'-deoxyadenosine (pH 8.0)
Subunits: x * 26400, calculated
Molecular weight: 26400 Da (x * 26400, calculated)

Joachims, M.L.; Marble, P.; Knott-Craig, C.; Pastuszko, P.; Blackburn, M.R.; Thompson, L.F. Inhibition of deoxynucleoside kinases in human thymocytes prevents dATP accumulation and induction of apoptosis (2008), Nucleosides Nucleotides Nucleic Acids, 27, 816-820.
Organisms: Homo sapiens
Inhibitors (-): 5'-amino-5'-deoxyadenosine
Source tissue: thymocyte (suspension culture)
Application: medicine (thymocytes lacking adenosine deaminase activity accumulate intracellular dATP and undergo apoptosis. Inhibition of both deoxycytidine kinase and adenosine kinase completely abrogates accumulation of dATP and significantly reduces the induction of apoptosis)

Clausen, A.R.; Mutahir, Z.; Munch-Petersen, B.; Piskur, J. Plants salvage deoxyribonucleosides in mitochondria (2014), Nucleosides Nucleotides Nucleic Acids, 33, 291-295.
Organisms: Arabidopsis thaliana, Solanum tuberosum
Natural substrates and products: ATP + 2'-deoxyadenosine -> ADP + dAMP [Solanum tuberosum, Arabidopsis thaliana]
Localisation: mitochondrion [Solanum tuberosum, Arabidopsis thaliana]
Source tissue: tuber [Solanum tuberosum]

Robescu, M.; Serra, I.; Terreni, M.; Ubiali, D.; Bavaro, T. A multi-enzymatic cascade reaction for the synthesis of vidarabine 5'-monophosphate (2020), Catalysts, 10, 60 .
Organisms: Dictyostelium discoideum
Natural substrates and products: ATP + 2'-deoxyadenosine -> ADP + dAMP
Substrates and products: ATP + vidarabine -> ADP + vidarabine 5'-phosphate
Metals and ions: Mg2+ (2 mM used in assay conditions)

Serra, I.; Ubiali, D.; Piskur, J.; Munch-Petersen, B.; Bavaro, T.; Terreni, M. Immobilization of deoxyadenosine kinase from Dictyostelium discoideum (DddAK) and its application in the 5'-phosphorylation of arabinosyladenine and arabinosyl-2-fluoroadenine (2017), ChemistrySelect, 2, 5403-5408 .
Organisms: Dictyostelium discoideum
Natural substrates and products: ATP + 2'-deoxyadenosine -> ADP + dAMP
Substrates and products: ATP + arabinosyl-2-fluoroadenine -> ADP + arabinosyl-2-fluoroadenine 5'-phosphate; ATP + arabinosyladenine -> ADP + arabinosyladenine 5'-phosphate; ATP + fludarabine -> ADP + fludarabine 5'-phosphate; ATP + vidarabine -> ADP + vidarabine 5'-phosphate
Metals and ions: Mg2+ (mM used in assay conditions)
pH stability: 10 (at pH 10 and 25°C, the soluble enzyme maintains 50% of the starting activity upon about 20 h incubation)
Thermal stability: 25 °C (at pH 10 and 25°C, the soluble enzyme maintains 50% of the starting activity upon about 20 h incubation)
Stability: immobilization by ionic interaction on an aminated epoxy-functionalized support (Sepabeads) enhances the stability of the enzyme at pH 10 and to a lesser extent at 45°C

Enzyme: EC 2.7.1.76: 2'-deoxyadenosine kinase.
Sandrini 2007b, Protein: dak (Q54YL2)
Sandrini 2007b, Names used: dAK
Sandrini 2007c, Protein: dak (Q0H0H0)
Clausen 2014, Protein: ecotype Landsberg erecta [Arabidopsis thaliana]
Clausen 2014, Names used: dAK [Solanum tuberosum, Arabidopsis thaliana]; deoxyadenosine kinase [Solanum tuberosum, Arabidopsis thaliana]
Robescu 2020, Names used: dAK
Serra 2017, Names used: dAK; deoxyadenosine kinase